Curated chemical-gene interactions, Comparative Toxicogenomics Database
Organism: Homo sapiens

The compound results in increased phosphorylation of protein:
- CDKN1B, CHEK1, CHEK2, CREB1, EGFR, H2AX, JUN, PTK2, RPS6KB1, STAT2, STAT3, STAT6, TP53 (PMID 32466334)

The compound results in increased expression of mRNA:
- GREB1, PGR, TFF1 (PMID 35307500)
- CTSB, CTSD (PMID 23219593)
- ESR1, ESR2 (PMID 12737316)
- CCND1 (PMID 24684733)
- GPER1 (PMID 29783106)

The compound results in increased expression of protein:
- CDH2, SNAI1, SNAI2 (PMID 27145024)
- CTSB, CTSD (PMID 23219593)
- CCND1 (PMID 24684733)

The compound binds to protein:
- ESR1, ESR2 (PMID 10964929)
- AR (PMID 12161000)

The compound results in increased activity of protein:
- ESRRG (PMID 31127318)
- NR1I3 (PMID 26231822)
- RXRB (PMID 18207673)

The compound results in decreased phosphorylation of protein:
- MAPK1, MAPK3 (PMID 26133781)

The compound results in decreased activity of protein:
- AR (PMID 26867867)

The compound results in decreased expression of protein:
- CDH1 (PMID 27145024)

The compound results in decreased expression of mRNA:
- CDKN1A (PMID 24684733)

The compound results in increased activity of protein mutant form:
- ESR1 (PMID 17141713)

The compound results in increased secretion of protein:
- VEGFA (PMID 18252963)

Interactions in context:
- [the compound co-treated with 4-nonylphenol] results in decreased expression of AFAP1L2 mRNA (PMID 23626723)
- the compound inhibits the reaction [[6-fluorotestosterone co-treated with Norgestrel] binds to and results in increased activity of AR protein] (PMID 33049310)
- the compound inhibits the reaction [Metribolone results in increased activity of AR protein] (PMID 18324785)
- the compound inhibits the reaction [Stanozolol binds to and results in increased activity of AR protein] (PMID 29162470)
- [the compound co-treated with 4-nonylphenol] results in increased expression of B3GNT3 mRNA (PMID 23626723)
- [the compound co-treated with 4-nonylphenol] results in decreased expression of CCBE1 mRNA (PMID 23626723)
- ESR1 mutant form inhibits the reaction [the compound results in increased expression of CCND1 mRNA] (PMID 24684733)
- Fulvestrant inhibits the reaction [the compound results in increased expression of CCND1 mRNA] (PMID 24684733)
- Fulvestrant inhibits the reaction [the compound results in decreased expression of CDH1 protein] (PMID 27145024)
- Fulvestrant inhibits the reaction [the compound results in increased expression of CDH2 protein] (PMID 27145024)
- [the compound co-treated with 4-nonylphenol] results in increased expression of COL14A1 mRNA (PMID 23626723)
- [the compound co-treated with 4-nonylphenol] results in increased phosphorylation of CREB1 protein (PMID 23626723)
- Wortmannin inhibits the reaction [[the compound co-treated with 4-nonylphenol] results in increased phosphorylation of CREB1 protein] (PMID 23626723)
- [the compound co-treated with 4-nonylphenol] results in decreased expression of CSF1R mRNA (PMID 23626723)
- ESR1 mutant form inhibits the reaction [the compound results in increased expression of CTSB mRNA] (PMID 23219593)
- Fulvestrant inhibits the reaction [the compound results in increased expression of CTSB mRNA] (PMID 23219593)
- Fulvestrant inhibits the reaction [the compound results in increased expression of CTSB protein] (PMID 23219593)
- ESR1 mutant form inhibits the reaction [the compound results in increased expression of CTSD mRNA] (PMID 23219593)
- Fulvestrant inhibits the reaction [the compound results in increased expression of CTSD mRNA] (PMID 23219593)
- CYP1A1 gene SNP results in increased susceptibility to the compound (PMID 23555028)
- CYP2C19 gene SNP results in increased susceptibility to the compound (PMID 23555028)
- CYP2C9 gene SNP results in increased susceptibility to the compound (PMID 23555028)
- [the compound co-treated with 4-nonylphenol] results in decreased expression of DIO2 mRNA (PMID 23626723)
- [the compound co-treated with 4-nonylphenol] results in decreased expression of DNMT3A mRNA (PMID 23626723)
- [the compound co-treated with 4-nonylphenol] results in decreased expression of DNMT3A protein (PMID 23626723)
- Wortmannin inhibits the reaction [[the compound co-treated with 4-nonylphenol] results in decreased expression of DNMT3A protein] (PMID 23626723)
- [the compound co-treated with 4-nonylphenol] results in decreased expression of DNMT3B mRNA (PMID 23626723)
- [the compound co-treated with 4-nonylphenol] results in decreased expression of DNMT3B protein (PMID 23626723)
- Wortmannin inhibits the reaction [[the compound co-treated with 4-nonylphenol] results in decreased expression of DNMT3B protein] (PMID 23626723)
- [the compound co-treated with 4-nonylphenol] results in decreased expression of DNMT3L mRNA (PMID 23626723)
- [the compound co-treated with 4-nonylphenol] results in decreased expression of DNMT3L protein (PMID 23626723)
- Wortmannin inhibits the reaction [[the compound co-treated with 4-nonylphenol] results in decreased expression of DNMT3L protein] (PMID 23626723)
- [the compound co-treated with 4-nonylphenol] results in increased expression of EBF2 mRNA (PMID 23626723)
- the compound binds to and results in increased activity of ESR1 protein (PMID 11530281, 19666091, 25012808)
- the compound inhibits the reaction [Estradiol binds to ESR1 protein] (PMID 10964929)
- the compound promotes the reaction [ESR1 protein binds to NCOA1 protein] (PMID 10964929)
- the compound promotes the reaction [ESR1 protein binds to NCOA2 protein] (PMID 10964929)
- the compound binds to and results in increased activity of ESR2 protein (PMID 27633901, 33049310)
- the compound inhibits the reaction [Estradiol binds to ESR2 protein] (PMID 10964929)
- the compound promotes the reaction [ESR2 protein binds to NCOA1 protein] (PMID 10964929)
- the compound promotes the reaction [ESR2 protein binds to NCOA2 protein] (PMID 10964929)
- [the compound co-treated with 4-nonylphenol] results in increased expression of FAM153A mRNA (PMID 23626723)
- [the compound co-treated with 4-nonylphenol] results in increased expression of FCGR3A mRNA (PMID 23626723)
- [the compound co-treated with 4-nonylphenol] results in increased expression of GCNT4 mRNA (PMID 23626723)
- [the compound co-treated with 4-nonylphenol] results in decreased expression of HAS2 mRNA (PMID 23626723)
- the compound inhibits the reaction [IYD protein results in increased metabolism of Monoiodotyrosine] (PMID 33352258)
- [the compound co-treated with 4-nonylphenol] results in increased expression of KCNB2 mRNA (PMID 23626723)
- [the compound co-treated with 4-nonylphenol] results in decreased expression of KCNV1 mRNA (PMID 23626723)
- [the compound co-treated with 4-nonylphenol] results in decreased expression of KLK6 mRNA (PMID 23626723)
- [Diethylhexyl Phthalate co-treated with the compound] results in decreased phosphorylation of MAPK1 protein (PMID 26133781)
- Fulvestrant inhibits the reaction [the compound results in decreased phosphorylation of MAPK1 protein] (PMID 26133781)
- [Diethylhexyl Phthalate co-treated with the compound] results in decreased phosphorylation of MAPK3 protein (PMID 26133781)
- Fulvestrant inhibits the reaction [the compound results in decreased phosphorylation of MAPK3 protein] (PMID 26133781)
- [the compound co-treated with 4-nonylphenol] results in decreased expression of NAALAD2 mRNA (PMID 23626723)
- [the compound co-treated with 4-nonylphenol] results in decreased expression of NID1 mRNA (PMID 23626723)
- the compound binds to and results in increased activity of NR1I2 protein (PMID 33049310)
- [the compound co-treated with 4-nonylphenol] results in increased expression of OR10H1 mRNA (PMID 23626723)
- [the compound co-treated with 4-nonylphenol] results in increased expression of OR2T10 mRNA (PMID 23626723)
- [the compound co-treated with 4-nonylphenol] results in decreased expression of PPFIA4 mRNA (PMID 23626723)
- [the compound co-treated with 4-nonylphenol] results in increased expression of ROPN1B mRNA (PMID 23626723)
- [the compound co-treated with 4-nonylphenol] results in decreased expression of SBSPON mRNA (PMID 23626723)
- [the compound co-treated with 4-nonylphenol] results in increased expression of SDR16C5 mRNA (PMID 23626723)
- [the compound co-treated with 4-nonylphenol] results in increased expression of SERF1A mRNA (PMID 23626723)
- [the compound co-treated with 4-nonylphenol] results in decreased expression of SLC7A7 mRNA (PMID 23626723)
- Fulvestrant inhibits the reaction [the compound results in increased expression of SNAI1 protein] (PMID 27145024)
- Fulvestrant inhibits the reaction [the compound results in increased expression of SNAI2 protein] (PMID 27145024)
- [the compound co-treated with 4-nonylphenol] results in increased expression of TRMT9B mRNA (PMID 23626723)
- UGT2B15 protein results in increased glucuronidation of the compound (PMID 28500425)
- UGT2B7 protein results in increased glucuronidation of the compound (PMID 28500425)
- 2-(2-amino-3-methoxyphenyl)-4H-1-benzopyran-4-one inhibits the reaction [the compound results in increased secretion of VEGFA protein] (PMID 18252963)
- 2-(4-morpholinyl)-8-phenyl-4H-1-benzopyran-4-one inhibits the reaction [the compound results in increased secretion of VEGFA protein] (PMID 18252963)
- Fulvestrant inhibits the reaction [the compound results in increased secretion of VEGFA protein] (PMID 18252963)
- SB 203580 inhibits the reaction [the compound results in increased secretion of VEGFA protein] (PMID 18252963)
- Wortmannin inhibits the reaction [the compound results in increased secretion of VEGFA protein] (PMID 18252963)
- [the compound co-treated with 4-nonylphenol] results in decreased expression of VIPR1 mRNA (PMID 23626723)

Effects on cell and tissue processes:
- the compound results in increased cell chemotaxis, in Breast, Epithelial Cells, Cell Line, Transformed (PMID 32466334)
- [the compound co-treated with 4-nonylphenol] results in increased cell population proliferation, in Germ Cells, Cell Line, Tumor (PMID 23626723)
- the compound results in increased cell population proliferation, in MCF-7 Cells (PMID 24213142, 24684733)
- Fulvestrant inhibits the reaction [the compound results in increased cell population proliferation], in MCF-7 Cells (PMID 24213142, 24684733)
- the compound results in decreased cell-substrate adhesion, in MCF-7 Cells (PMID 32466334)
- the compound affects mitotic cell cycle process, in Breast, Epithelial Cells, Cell Line, Transformed (PMID 32466334)
- the compound affects mitotic cell cycle process, in MCF-7 Cells (PMID 32466334)
- [Doxorubicin co-treated with the compound] affects mitotic cell cycle process, in Breast, Epithelial Cells, Cell Line, Transformed (PMID 32466334)
- [Doxorubicin co-treated with the compound] affects mitotic cell cycle process, in MCF-7 Cells (PMID 32466334)
- the compound results in decreased phagocytosis, in Macrophages, Cell Line, Tumor (PMID 26133781)
- [Diethylhexyl Phthalate co-treated with the compound] results in decreased phagocytosis, in Macrophages, Cell Line, Tumor (PMID 26133781)
- [the compound co-treated with 4-nonylphenol co-treated with bisphenol A] results in increased positive regulation of cell population proliferation, in MCF-7 Cells (PMID 29783106)
- [the compound co-treated with 4-nonylphenol] results in increased positive regulation of cell population proliferation, in MCF-7 Cells (PMID 29783106)
- [the compound co-treated with bisphenol A] results in increased positive regulation of cell population proliferation, in MCF-7 Cells (PMID 29783106)
- the compound results in increased positive regulation of cell population proliferation, in MCF-7 Cells (PMID 29783106, 35307500)
- [Estradiol co-treated with Estriol co-treated with the compound co-treated with bisphenol A] results in increased positive regulation of cell population proliferation, in MCF-7 Cells (PMID 29783106)
- [Estradiol co-treated with Estrone co-treated with Estradiol co-treated with the compound co-treated with 4-nonylphenol] results in increased positive regulation of cell population proliferation, in MCF-7 Cells (PMID 29783106)
- [Estradiol co-treated with Estrone co-treated with Ethinyl Estradiol co-treated with Estriol co-treated with Diethylstilbestrol co-treated with Estradiol co-treated with the compound co-treated with 4-nonylphenol co-treated with bisphenol A] results in increased positive regulation of cell population proliferation, in MCF-7 Cells (PMID 29783106)
- [Estriol co-treated with Diethylstilbestrol co-treated with Estradiol co-treated with the compound] results in increased positive regulation of cell population proliferation, in MCF-7 Cells (PMID 29783106)
- [Estrone co-treated with Ethinyl Estradiol co-treated with the compound] results in increased positive regulation of cell population proliferation, in MCF-7 Cells (PMID 29783106)
- [Ethinyl Estradiol co-treated with Diethylstilbestrol co-treated with the compound co-treated with 4-nonylphenol co-treated with bisphenol A] results in increased positive regulation of cell population proliferation, in MCF-7 Cells (PMID 29783106)
- the compound results in increased positive regulation of mitotic cell cycle, in MCF-7 Cells (PMID 35307500)
- the compound results in increased wound healing, spreading of cells, in Ovary, Cell Line, Tumor (PMID 27145024)
- Fulvestrant inhibits the reaction [the compound results in increased wound healing, spreading of cells], in Ovary, Cell Line, Tumor (PMID 27145024)
- [[Aroclors co-treated with Glutathione co-treated with Uridine Diphosphate Glucuronic Acid co-treated with Phosphoadenosine Phosphosulfate] results in increased xenobiotic metabolic process] inhibits the reaction [the compound binds to and results in increased activity of ESR1 protein], in Bone and Bones, Cell Line, Tumor (PMID 29162470)
- [[Aroclors co-treated with Glutathione co-treated with Uridine Diphosphate Glucuronic Acid co-treated with Phosphoadenosine Phosphosulfate] results in increased xenobiotic metabolic process] inhibits the reaction [the compound inhibits the reaction [Stanozolol binds to and results in increased activity of AR protein]], in Bone and Bones, Cell Line, Tumor (PMID 29162470)
- [[Aroclors co-treated with Glutathione co-treated with Uridine Diphosphate Glucuronic Acid co-treated with Phosphoadenosine Phosphosulfate] results in increased xenobiotic metabolic process] promotes the reaction [Aroclors inhibits the reaction [the compound binds to and results in increased activity of ESR1 protein]], in Bone and Bones, Cell Line, Tumor (PMID 29162470)
- [Aroclors results in increased xenobiotic metabolic process] inhibits the reaction [the compound binds to and results in increased activity of ESR1 protein], in Bone and Bones, Cell Line, Tumor (PMID 29162470)

Compound: 4-tert-octylphenol (MeSH C105260)
